centromere protein O
KEGG ortholog K11507
Symbol: CENPO

## Functional classification
- KEGG Orthology (KO) > Brite Hierarchies > Protein families: genetic information processing > Chromosome and associated proteins
- Chromosome and associated proteins > Eukaryotic type > Centromeric chromatin formation proteins > Kinetochore proteins > Centromere proteins

## Genes in model organisms
- Homo sapiens (human): CENPO
- Mus musculus (house mouse): Cenpo
- Arabidopsis thaliana (thale cress): AT5G10710
- Rattus norvegicus (rat): Cenpo
- Danio rerio (zebrafish): cenpo
- Oryza sativa japonica (Japanese rice): 9270114

## References
- Okada M et al. The CENP-H-I complex is required for the efficient incorporation of newly synthesized CENP-A into centromeres. Nat Cell Biol 8:446-57 (2006) doi:10.1038/ncb1396
